Reactions with no subsystem in Methanosarcina barkeri (part 3 of 3)
Subsystem of Feist2006_methanogenesis_OptiMethanol (BioModels BIOMD0000001098), a genome-scale metabolic model of Methanosarcina barkeri. It holds 602 reactions.

reaction | equation | compartment | EC | gene rule | PMID
6-deoxy-5-ketofructose 1-phosphate reductase | 6-deoxy-5-ketofructose 1-phosphate + H+ + NADH <=> 6-deoxy-5-ketomannitol 1-phosphate + NAD+ | cytosol | - | - | -
glycerol-1-phosphate dehydrogenase NAD | Dihydroxyacetone phosphate + H+ + NADH <=> Glycerol 1-phosphate + NAD+ | cytosol | - | - | -
D-Fructose 1-phosphate D-glyceraldehyde-3-phosphate-lyase | D-Fructose 1-phosphate <=> Dihydroxyacetone phosphate + D-Glyceraldehyde | cytosol | 4.1.2.13 | - | -
Hydroxymethylglutaryl CoA synthase ir | Acetoacetyl-CoA + Acetyl-CoA + H2O => CoA + H+ + Hydroxymethylglutaryl-CoA | cytosol | - | - | -
Hydroxymethylglutaryl CoA reductase ir | 2 H+ + Hydroxymethylglutaryl-CoA + 2 NADPH => CoA + R -Mevalonate + 2 NADP+ | cytosol | - | - | -
mevalonate kinase atp | ATP + R -Mevalonate => R -5-Phosphomevalonate + ADP + H+ | cytosol | 2.7.1.36 | - | -
phosphomevalonate kinase | R -5-Phosphomevalonate + ATP => R -5-Diphosphomevalonate + ADP | cytosol | 2.7.4.2 | - | -
diphosphomevalonate decarboxylase 2 | R -5-Diphosphomevalonate + H+ => CO2 + methyl-3-hydroxyl diphosphate | cytosol | - | - | -
dimethylallyltranstransferase 3-hydroxy | Isopentenyl diphosphate + methyl-3-hydroxyl diphosphate => 3-hydroxy-geranyl diphsophate + Diphosphate | cytosol | - | - | -
geranyltranstransferase 3-hydroxy | 3-hydroxy-geranyl diphsophate + Isopentenyl diphosphate => 3-hydroxy-farnesyl diphosphate + Diphosphate | cytosol | - | - | -
farnesyltranstransferase 3-hyroxy | 3-hydroxy-farnesyl diphosphate + Isopentenyl diphosphate => 3-hydroxy-geranylgeranyl diphosphate + Diphosphate | cytosol | - | - | -
diphosphomevalonate decarboxylase | R -5-Diphosphomevalonate + ATP => ADP + CO2 + Isopentenyl diphosphate + Phosphate | cytosol | 4.1.1.33 | - | -
acetyl-CoA C-acetyltransferase | 2 Acetyl-CoA => Acetoacetyl-CoA + CoA | cytosol | - | - | -
7 8-didemethyl-8-hydroxy-5-deazariboflavin synthetase | 3- 4-Hydroxyphenyl pyruvate + 4- 1-D-Ribitylamino -5-aminouracil + H2O + 2 NADP+ => 7 8-didemethyl-8-hydroxy-5-deazariboflavin + 2 H+ + 2 NADPH + Ammonium + Oxalate | cytosol | - | - | -
LPPG:Fo 2-phospho-L-lactate transferase | 7 8-didemethyl-8-hydroxy-5-deazariboflavin + lactyl- 2 -diphospho- 5 -guanosine => coenzyme ferredoxin 420-0 + GMP + H+ | cytosol | 2.7.8.28 | - | -
oxalate decarboxylase | H+ + Oxalate => CO2 + Formate | cytosol | 4.1.1.2 | - | -
formate dehydrogenase | Formate + NAD+ => CO2 + NADH | cytosol | 1.2.1.2 | - | -
Nicotinate-nucleotide 5-hydroxybenzimidazole phosphoribosyltransferase | 5-hydroxybenzimidazole + Nicotinate D-ribonucleotide => N1- 5-Phospho-alpha-D-ribosyl -5-hydroxybenzimidazole + H+ + Nicotinate | cytosol | - | - | -
alpha-ribazole 5-phosphate phosphatase | N1- 5-Phospho-alpha-D-ribosyl -5-hydroxybenzimidazole + H2O => Phosphate + N1- alpha-D-ribosyl -5-hydroxybenzimidazole | cytosol | - | - | -
NAPRTase rev | H+ + Nicotinate + 5-Phospho-alpha-D-ribose 1-diphosphate <=> Nicotinate D-ribonucleotide + Diphosphate | cytosol | - | - | -
hypoxanthine phosphoribosyltransferase Hypoxanthine | Hypoxanthine + 5-Phospho-alpha-D-ribose 1-diphosphate => IMP + Diphosphate | cytosol | 2.4.2.8 | - | -
IMP dehydrogenase | H2O + IMP + NAD+ => H+ + NADH + Xanthosine 5 -phosphate | cytosol | 1.1.1.205 | - | -
ATP phosphoribosyltransferase | ATP + 5-Phospho-alpha-D-ribose 1-diphosphate => Diphosphate + 1- 5-Phosphoribosyl -ATP | cytosol | 2.4.2.17 | - | -
phosphoribosyl-ATP pyrophosphatase | H2O + 1- 5-Phosphoribosyl -ATP => H+ + Diphosphate + 1- 5-Phosphoribosyl -AMP | cytosol | 3.6.1.31 | - | -
phosphoribosyl-AMP cyclohydrolase | H2O + 1- 5-Phosphoribosyl -AMP => 1- 5-Phosphoribosyl -5- 5-phosphoribosylamino methylideneamino imidazole-4-carboxamide | cytosol | 3.5.4.19 | - | -
1- 5-phosphoribosyl -5- 5-phosphoribosylamino methylideneamino imidazole-4-carboxamide isomerase irreversible | 1- 5-Phosphoribosyl -5- 5-phosphoribosylamino methylideneamino imidazole-4-carboxamide => 5- 5-phospho-1-deoxyribulos-1-ylamino methylideneamino -1- 5-phosphoribosyl imidazole-4-carboxamide | cytosol | - | - | -
phosphoribosylpyrophosphate phosphatase | H2O + 5-Phospho-alpha-D-ribose 1-diphosphate => H+ + Phosphate + D-Ribose 1 5-bisphosphate | cytosol | 3.6.1 | - | -
ribose 1 5-bisphosphate isomerase | D-Ribose 1 5-bisphosphate => D-Ribulose 1 5-bisphosphate | cytosol | 5.3.1.29 | - | -
ribulose-bisphosphate carboxylase | CO2 + H2O + D-Ribulose 1 5-bisphosphate => 2 3-Phospho-D-glycerate + 2 H+ | cytosol | 4.1.1.39 | - | -
phosphoglycerate kinase | 3-Phospho-D-glycerate + ATP <=> 3-Phospho-D-glyceroyl phosphate + ADP | cytosol | 2.7.2.3 | - | -
glyceraldehyde-3-phosphate dehydrogenase | 3-Phospho-D-glyceroyl phosphate + H+ + NADH => Glyceraldehyde 3-phosphate + NAD+ + Phosphate | cytosol | 1.2.1.12, 1.2.1.59 | - | -
glyceraldehyde-3-phosphate dehydrogenase NAD P + phosphorylating | 3-Phospho-D-glyceroyl phosphate + H+ + NADPH => Glyceraldehyde 3-phosphate + NADP+ + Phosphate | cytosol | - | - | -
_acylphosphatase | 3-Phospho-D-glyceroyl phosphate + H2O => 3-Phospho-D-glycerate + H+ + Phosphate | cytosol | 3.6.1.7 | - | -
phosphoglycerate mutase | D-Glycerate 2-phosphate <=> 3-Phospho-D-glycerate | cytosol | 5.4.2.1, 5.4.2.11, 5.4.2.12 | - | -
phosphoglycerate dehydrogenase | 3-Phospho-D-glycerate + NAD+ => 3-Phosphohydroxypyruvate + H+ + NADH | cytosol | 1.1.1.95 | - | -
phosphoribosylpyrophosphate synthetase | ATP + alpha-D-Ribose 5-phosphate <=> AMP + H+ + 5-Phospho-alpha-D-ribose 1-diphosphate | cytosol | 2.7.6.1 | - | -
guanine phosphoribosyltransferase | Guanine + 5-Phospho-alpha-D-ribose 1-diphosphate => GMP + Diphosphate | cytosol | 2.4.2.22, 2.4.2.7, 2.4.2.8 | - | -
adenine phosphoribosyltransferase | Adenine + 5-Phospho-alpha-D-ribose 1-diphosphate => AMP + Diphosphate | cytosol | 2.4.2.7, 2.4.2.8 | - | -
beta-ribofuranosylaminobenzene 5 -phosphate synthase | 4-Aminobenzoate + H+ + 5-Phospho-alpha-D-ribose 1-diphosphate => 4- B-D-ribofuranosyl aminobenzene 5 -phosphate + CO2 + Diphosphate | cytosol | - | - | -
7 8 dihydropteroate synthase methanopterin | 6-hydroxymethyl-dihydropterin pyrophosphate + 4- B-D-ribofuranosyl aminobenzene 5 -phosphate => 7 8-dihydropterin-6-ylmethyl-4- B-D-ribofuranosyl aminobenzene 5 -phosphate + Diphosphate | cytosol | - | - | -
prephenate dehydrogenase | NAD+ + Prephenate => 3- 4-Hydroxyphenyl pyruvate + CO2 + NADH | cytosol | 1.3.1.12 | - | -
thiazole phosphate synthesis | ATP + L-Cysteine + 1-deoxy-D-xylulose 5-phosphate + L-Tyrosine => 4-Hydroxy-benzyl alcohol + 4-Methyl-5- 2-phosphoethyl -thiazole + L-Alanine + AMP + CO2 + H+ + H2O + Diphosphate | cytosol | - | - | -
Alanyl-tRNA synthetase | L-Alanine + ATP + tRNA Ala => L-Alanyl-tRNA Ala + AMP + Diphosphate | cytosol | 6.1.1.7 | - | -
Cysteine Desulfhydrase | L-Cysteine + H2O => Hydrogen sulfide + Ammonium + Pyruvate | cytosol | 4.4.1.1, 4.4.1.28, 4.4.1.8 | - | -
Cysteinyl-tRNA synthetase | ATP + L-Cysteine + tRNA Cys => AMP + L-Cysteinyl-tRNA Cys + Diphosphate | cytosol | 6.1.1.15, 6.1.1.16 | - | -
Trans-aconitate methyltransferase | trans-Aconitate + S-Adenosyl-L-methionine => E-3-carboxy-2-pentenedioate 6-methyl ester + S-Adenosyl-L-homocysteine | cytosol | 2.1.1.144 | - | -
precorrin-2 C20-methyltransferase | S-Adenosyl-L-methionine + cobalt-precorrin 2 => S-Adenosyl-L-homocysteine + cobalt-precorrin 3 + H+ | cytosol | 2.1.1.151 | - | -
precorrin-3B C17-methyltransferase | S-Adenosyl-L-methionine + cobalt-precorrin 3 => S-Adenosyl-L-homocysteine + cobalt-precorrin 4 | cytosol | 2.1.1.131 | - | -
precorrin-4 C11-methyltransferase | S-Adenosyl-L-methionine + cobalt-precorrin 4 => S-Adenosyl-L-homocysteine + cobalt-precorrin 5 + H+ | cytosol | 2.1.1.133 | - | -
precorrin-5 C1-methyltransferase | S-Adenosyl-L-methionine + cobalt-precorrin 5 + H2O => Acetaldehyde + S-Adenosyl-L-homocysteine + cobalt-precorrin 6 + H+ | cytosol | 2.1.1.- | - | -
precorrin-6A reductase | cobalt-precorrin 6 + H+ + NADPH => cobalt-dihydro-precorrin 6 + NADP+ | cytosol | 1.3.1.54 | - | -
precorrin-6Y C5 15-methyltransferase decarboxylating | 2 S-Adenosyl-L-methionine + cobalt-dihydro-precorrin 6 => 2 S-Adenosyl-L-homocysteine + CO2 + cobalt-precorrin 8 + H+ | cytosol | 2.1.1.132 | - | -
precorrin-8X methylmutase | cobalt-precorrin 8 <=> Cobyrinate | cytosol | 5.4.99.60 | - | -
diphthine synthase | S-Adenosyl-L-methionine + 2- 3-Carboxy-3-aminopropyl -L-histidine => S-Adenosyl-L-homocysteine + 2- 3-Carboxy-3- methylammonio propyl -L-histidine + H+ | cytosol | 2.1.1.98 | - | -
methionine g-lyase | H2O + L-Methionine => 2-Oxobutanoate + Methanethiol + Ammonium | cytosol | 4.4.1.11 | - | -
Methionyl-tRNA synthetase | ATP + L-Methionine + tRNA Met => AMP + L-Methionyl-tRNA Met + Diphosphate | cytosol | 6.1.1.10 | - | -
sirohydrochlorin cobaltochelatase | Co2+ + dihydrosirohydrochlorin => cobalt-precorrin 2 + 3 H+ | cytosol | 4.99.1.3 | - | -
sirohydrochlorin dehydrogenase NAD | dihydrosirohydrochlorin + NAD+ => H+ + NADH + sirohydrochlorin | cytosol | 1.3.1.76 | - | -
sirohydrochlorin ferrochetalase | Fe2+ + sirohydrochlorin => 3 H+ + Siroheme | cytosol | 4.99.1.4 | - | -
L-Alanine exchange | L-Alanine => | extracellular | - | - | -
nucleoside-diphosphate kinase ATP:GDP | ATP + GDP <=> ADP + GTP | cytosol | 2.7.4.6 | - | -
nucleoside-diphosphate kinase ATP:UDP | ATP + UDP <=> ADP + UTP | cytosol | 2.7.4.6 | - | -
UTP-glucose-1-phosphate uridylyltransferase irreversible | D-Glucose 1-phosphate + H+ + UTP => Diphosphate + UDPglucose | cytosol | 2.7.7.64, 2.7.7.9 | - | -
glycogen synthase UDPGlc | UDPglucose => glycogen + H+ + UDP | cytosol | - | - | -
glycogen phosphorylase | glycogen + Phosphate => D-Glucose 1-phosphate | cytosol | - | - | -
_phosphoglucomutase | D-Glucose 1-phosphate <=> D-Glucose 6-phosphate | cytosol | 5.4.2.2, 5.4.2.5, 5.4.2.8 | - | -
myo-Inositol-1-phosphate synthase | D-Glucose 6-phosphate => 1D-myo-Inositol 1-phosphate | cytosol | 5.5.1.4 | - | -
myo-inositol 1-phosphatase | H2O + 1D-myo-Inositol 1-phosphate => myo-Inositol + Phosphate | cytosol | 3.1.3.25 | - | -
inositol 2-dehydrogenase | myo-Inositol + NAD+ => 2-Inosose + H+ + NADH | cytosol | 1.1.1.18 | - | -
glucan 1 4-alpha-glucosidase | glycogen + H2O => D-Glucose | cytosol | - | - | -
ADP-specific glucokinase | ADP + D-Glucose => AMP + D-Glucose 6-phosphate + H+ | cytosol | - | - | -
UDPglucose 6-dehydrogenase | H2O + 2 NAD+ + UDPglucose <=> 3 H+ + 2 NADH + UDP-D-glucuronate | cytosol | - | - | -
UDPglucose 4-epimerase | UDPglucose <=> UDPgalactose | cytosol | 5.1.3.2 | - | -
galactose-1-phosphate uridylyltransferase | alpha-D-Galactose 1-phosphate + H+ + UTP <=> Diphosphate + UDPgalactose | cytosol | 2.7.7.10, 2.7.7.64 | - | -
nucleoside-triphosphatase UTP | H2O + UTP => H+ + Phosphate + UDP | cytosol | 3.1.3.2, 3.6.1.15, 3.6.1.39 | - | -
CTP synthase NH3 | ATP + Ammonium + UTP => ADP + CTP + 2 H+ + Phosphate | cytosol | 6.3.4.2 | - | -
aldehyde dehydrogenase formaldehyde NAD | Formaldehyde + H2O + NAD+ => Formate + 2 H+ + NADH | cytosol | 1.2.1.46 | - | -
HCO3 equilibration reaction | CO2 + H2O <=> H+ + Bicarbonate | cytosol | 4.2.1.1 | - | -
Phenylacetic acid exchange | Phenylacetic acid => | extracellular | - | - | -
_phosphomannomutase | D-Mannose 1-phosphate <=> D-Mannose 6-phosphate | cytosol | 5.4.2.8 | - | -
monomethylamine exchange | monomethylamine => | extracellular | - | - | -
5 -methylthioadenosine phosphorylase | 5-Methylthioadenosine + Phosphate => 5-Methylthio-5-deoxy-D-ribose 1-phosphate + Adenine | cytosol | 2.4.2.28 | - | -
adenine deaminase | Adenine + H+ + H2O => Hypoxanthine + Ammonium | cytosol | 3.5.4.2 | - | -
Mg-protoporphyrin IX magnesium-lyase | ATP + H2O + magnesium + Protoporphyrin <=> ADP + 3 H+ + Magnesium protoporphyrin + Phosphate | cytosol | 6.6.1.1 | - | -
N2 exchange | nitrogen <=> | extracellular | - | - | -
Thiamin exchange | Thiamin => | extracellular | - | - | -
Nicotinate exchange | Nicotinate <=> | extracellular | - | - | -
Methane exchange | methane => | extracellular | - | - | -
Methanethiol exchange | Methanethiol => | extracellular | - | - | -
Leucyl-tRNA synthetase | ATP + L-Leucine + tRNA Leu => AMP + L-Leucyl-tRNA Leu + Diphosphate | cytosol | 6.1.1.4 | - | -
6-pyruvoyltetrahydropterin synthase | 2-Amino-4-hydroxy-6- erythro-1 2 3-trihydroxypropyl dihydropteridine triphosphate => 6-Pyruvoyl-5 6 7 8-tetrahydropterin + Inorganic triphosphate | cytosol | 4.2.3.12 | - | -
Mg exchange | magnesium => | extracellular | - | - | -
_ribokinase | ATP + D-Ribose => ADP + H+ + alpha-D-Ribose 5-phosphate | cytosol | 2.7.1.15 | - | -
ribose-5-phosphate isomerase | alpha-D-Ribose 5-phosphate <=> D-Ribulose 5-phosphate | cytosol | 5.3.1.6 | - | -
ribulose 5-phosphate 3-epimerase | D-Ribulose 5-phosphate <=> D-Xylulose 5-phosphate | cytosol | 5.1.3.1 | - | -
3 4-Dihydroxy-2-butanone-4-phosphate synthase | D-Ribulose 5-phosphate => 3 4-dihydroxy-2-butanone 4-phosphate + Formate + H+ | cytosol | 4.1.99.12 | - | -
riboflavin synthase | 4- 1-D-Ribitylamino -5-aminouracil + 3 4-dihydroxy-2-butanone 4-phosphate => 6 7-Dimethyl-8- 1-D-ribityl lumazine + 2 H2O + Phosphate | cytosol | 2.5.1.78, 2.5.1.9 | - | -
riboflavin synthase | 2 6 7-Dimethyl-8- 1-D-ribityl lumazine => 4- 1-D-Ribitylamino -5-aminouracil + Riboflavin | cytosol | 2.5.1.9 | - | -
5-hydroxybenzimidazole synthase | Riboflavin => 5-hydroxybenzimidazole + unknown riboflavin degradation product | cytosol | - | - | -
yUMP synthetase | alpha-D-Ribose 5-phosphate + Uracil <=> H2O + Pseudouridine 5 -phosphate | cytosol | - | - | -
H2 exchange | H2 => | extracellular | - | - | -
atrazine chlorohydrolase | Atrazine + H2O => Chloride + H+ + Hydroxyatrazine | cytosol | 3.8.1.8 | - | -
Fe2+ exchange | Fe2+ => | extracellular | - | - | -
Ethanolamine exchange | Ethanolamine => | extracellular | - | - | -
hydroxyethylthiazole kinase | 4-Methyl-5- 2-hydroxyethyl -thiazole + ATP => 4-Methyl-5- 2-phosphoethyl -thiazole + ADP + H+ | cytosol | 2.7.1.50 | - | -
6-aminohexanoate-dimer hydrolase | N- 6-Aminohexanoyl -6-aminohexanoate + H2O => 2 6-Aminohexanoate | cytosol | 3.5.1.46 | - | -
4-Hydroxyphenylacetate exchange | 4-Hydroxyphenylacetate => | extracellular | - | - | -
Dimethyl sulfide exchange | Dimethyl sulfide => | extracellular | - | - | -
Phosphate exchange | Phosphate <=> | extracellular | - | - | -
nicotinamide-nucleotide adenylyltransferase | ATP + H+ + NMN => NAD+ + Diphosphate | cytosol | 2.7.7.1, 2.7.7.18 | - | -
Ni2+ exchange | nickel <=> | extracellular | - | - | -
Carbon monoxide exchange | Carbon monoxide => | extracellular | - | - | -
ATP maintenance requirement | ATP + H2O => ADP + H+ + Phosphate | cytosol | 3.6.1.15, 3.6.1.3, 3.6.1.5 | - | -
nitrite Reductase NADH | 5 H+ + 3 NADH + Nitrite => 2 H2O + 3 NAD+ + Ammonium | cytosol | 1.7.1.15, 1.7.1.4 | - | -
nitrite Reductase NADPH | 5 H+ + 3 NADPH + Nitrite => 2 H2O + 3 NADP+ + Ammonium | cytosol | 1.7.1.4 | - | -
glutathione oxidoreductase | Oxidized glutathione + H+ + NADPH <=> 2 Reduced glutathione + NADP+ | cytosol | 1.8.1.7 | - | -
3-isopropylmalate dehydratase | 3-Carboxy-2-hydroxy-4-methylpentanoate <=> 2-Isopropylmaleate + H2O | cytosol | 4.2.1.33 | - | -
acid phosphatase FMN | FMN + H2O => Phosphate + Riboflavin | cytosol | - | - | -
Riboflavin exchange | Riboflavin => | extracellular | - | - | -
3-isopropylmalate dehydrogenase | 3-Carboxy-2-hydroxy-4-methylpentanoate + NAD+ => 3-Carboxy-4-methyl-2-oxopentanoate + H+ + NADH | cytosol | 1.1.1.85 | - | -
2-Oxo-4-methyl-3-carboxypentanoate decarboxylation | 3-Carboxy-4-methyl-2-oxopentanoate + H+ => 4-Methyl-2-oxopentanoate + CO2 | cytosol | 1.1.1.85 | - | -
_cobaltochelatase | ATP + Co2+ + H2O + Hydrogenobyrinate a c diamide => ADP + Cob II yrinate a c diamide + 2 H+ + Phosphate | cytosol | 6.6.1.2 | - | -
dCMP deaminase | dCMP + H+ + H2O <=> dUMP + Ammonium | cytosol | 3.5.4.12 | - | -
Glycine betaine exchange | Glycine betaine => | extracellular | - | - | -
Ammonia exchange | Ammonium <=> | extracellular | - | - | -
Acetate exchange | Acetate => | extracellular | - | - | -
Cobinamide exchange | Cobinamide => | extracellular | - | - | -
alkaline phosphatase Dihydroneopterin | 2-Amino-4-hydroxy-6- erythro-1 2 3-trihydroxypropyl dihydropteridine triphosphate + 3 H2O => Dihydroneopterin + 2 H+ + 3 Phosphate | cytosol | 3.1.3.1 | - | -
dihydroneopterin aldolase | Dihydroneopterin => 6-hydroxymethyl dihydropterin + Glycolaldehyde | cytosol | - | - | -
6-hydroxymethyl-dihydropterin pyrophosphokinase | 6-hydroxymethyl dihydropterin + ATP => 6-hydroxymethyl-dihydropterin pyrophosphate + AMP + H+ | cytosol | 2.7.6.3 | - | -
dihydropteroate synthase | 4-Aminobenzoate + 6-hydroxymethyl-dihydropterin pyrophosphate => Dihydropteroate + Diphosphate | cytosol | 2.5.1.15 | - | -
Mn2+ exchange | Mn2+ => | extracellular | - | - | -
Trimethylamine exchange | trimethylamine => | extracellular | - | - | -
Fe3+ exchange | Fe3+ => | extracellular | - | - | -
K+ exchange | potassium => | extracellular | - | - | -
cob I alamin-HBI adenosyltransferase | ATP + Cob I alamin-HBI + H+ => Adenosylcobalamin-HBI + Inorganic triphosphate | cytosol | - | - | -
Hydrogen sulfide exchange | => Hydrogen sulfide | extracellular | - | - | -
hexokinase D-fructose:ATP | ATP + D-Fructose => ADP + D-Fructose 6-phosphate + H+ | cytosol | 2.7.1.1, 2.7.1.4 | - | -
Cob I alamin exchange | Cob I alamin => | extracellular | - | - | -
inorganic diphosphatase | H2O + Diphosphate => H+ + 2 Phosphate | cytosol | 3.6.1.1 | - | -
folate reductase | Folate + NADPH => 7 8-Dihydrofolate + NADP+ | cytosol | 1.5.1.3 | - | -
Cadmium exchange | Cadmium => | extracellular | - | - | -
Folate exchange | Folate => | extracellular | - | - | -
Cytosine deaminase | Cytosine + H+ + H2O => Ammonium + Uracil | cytosol | 3.5.4.1 | - | -
deoxyuridine phosphorylase | Deoxyuridine + Phosphate <=> 2-Deoxy-D-ribose 1-phosphate + Uracil | cytosol | 2.4.2.1, 2.4.2.2, 2.4.2.3 | - | -
thymidine phosphorylase | Phosphate + Thymidine <=> 2-Deoxy-D-ribose 1-phosphate + Thymine | cytosol | 2.4.2.2, 2.4.2.4 | - | -
Glycine exchange | Glycine => | extracellular | - | - | -
L-Valine exchange | L-Valine => | extracellular | - | - | -
thymidine kinase ATP:thymidine | ATP + Thymidine => ADP + dTMP + H+ | cytosol | 2.7.1.145, 2.7.1.21 | - | -
Indole-3-acetate exchange | Indole-3-acetate => | extracellular | - | - | -
Calcium exchange | Calcium => | extracellular | - | - | -
Glycerol exchange | Glycerol => | extracellular | - | - | -
NAD kinase | ATP + NAD+ => ADP + H+ + NADP+ | cytosol | 2.7.1.23 | - | -
adenylate kinase | AMP + ATP <=> 2 ADP | cytosol | 2.7.4.3 | - | -
adentylate kinase GTP | AMP + GTP <=> ADP + GDP | cytosol | 2.7.4.10, 2.7.4.4 | - | -
Sodium exchange | Sodium <=> | extracellular | - | - | -
Pyruvate exchange | Pyruvate => | extracellular | - | - | -
Biotin exchange | Biotin => | extracellular | - | - | -
Zinc exchange | Zinc => | extracellular | - | - | -
polyphosphate kinase | ATP + Diphosphate => ADP + Inorganic triphosphate | cytosol | - | - | -
Propionate kinase | ADP + Propanoyl phosphate <=> ATP + Propionate n-C3:0 | cytosol | 2.7.2.15 | - | -
acetyl-CoA synthase propionate | ATP + CoA + Propionate n-C3:0 => AMP + Propanoyl-CoA + Diphosphate | cytosol | 6.2.1.17 | - | -
4-Aminobenzoate exchange | 4-Aminobenzoate <=> | extracellular | - | - | -
R -Acetoin exchange | R -Acetoin => | extracellular | - | - | -
L-Leucine exchange | L-Leucine => | extracellular | - | - | -
superoxide dismutase | 2 H+ + 2 Superoxide anion => Hydrogen peroxide + O2 | cytosol | 1.15.1.1 | - | -
D-Gluconate exchange | D-Gluconate => | extracellular | - | - | -
H2O exchange | H2O <=> | extracellular | - | - | -
4-carboxymuconolactone decarboxylase | 2-Carboxy-2 5-dihydro-5-oxofuran-2-acetate => 5-Oxo-4 5-dihydrofuran-2-acetate + CO2 + H+ | cytosol | 4.1.1.44 | - | -
Co2+ exchange | Co2+ <=> | extracellular | - | - | -
Citrate exchange | Citrate => | extracellular | - | - | -
dihydropyrimidinase 5 6-dihydrouracil | 5 6-dihydrouracil + H2O => N-Carbamoyl-beta-alanine + H+ | cytosol | 3.5.2.2 | - | -
dihydropyrimidinase dihydrothymine | 5 6-Dihydrothymine + H2O => 3-Ureidoisobutyrate + H+ | cytosol | 3.5.2.2 | - | -
unknown riboflavin degradation product exchange | unknown riboflavin degradation product => | extracellular | - | - | -
_catalase | 2 Hydrogen peroxide => 2 H2O + O2 | cytosol | 1.11.1.21, 1.11.1.6 | - | -
Chloride exchange | Chloride => | extracellular | - | - | -
GTP cyclohydrolase III | GTP + 2 H2O => Formate + H+ + triaminopyrimidine triphosphate | cytosol | - | - | -
triaminopyrimidine triphosphate phosphomutase | triaminopyrimidine triphosphate => 7 8-dihydronepterin 2 :3 -cyclicphosphate + H2O + Diphosphate | cytosol | - | - | -
7 8-dihydronepterin 2 :3 -cyclicphosphate hydrolase | 7 8-dihydronepterin 2 :3 -cyclicphosphate + H2O => Dihydroneopterin monophosphate + H+ | cytosol | - | - | -
Dihydroneopterin monophosphate dephosphorylase | Dihydroneopterin monophosphate + H2O => Dihydroneopterin + Phosphate | cytosol | 3.6.1, 3.6.1.- | - | -
triaminopyrimidine triphosphate phosphorilase | H2O + triaminopyrimidine triphosphate => 2 5-Diamino-6-hydroxy-4- 5 -phosphoribosylamino -pyrimidine + H+ + Diphosphate | cytosol | - | - | -
2 5-diamino-6-ribosylamino-4 3H -pyrimidinone 5 -phosphate reductase | 2 5-Diamino-6-hydroxy-4- 5 -phosphoribosylamino -pyrimidine + H+ + NADH => 2 5-diamino-6-ribitylamino-4 3H -pyrimidinone 5 -phosphate + NAD+ | cytosol | - | - | -
2 5-diamino-6-ribitylamino-4 3H -pyrimidinone 5 -phosphate deaminase | 2 5-diamino-6-ribitylamino-4 3H -pyrimidinone 5 -phosphate + H+ + H2O => 5-Amino-6- 5 -phosphoribitylamino uracil + Ammonium | cytosol | - | - | -
pyrimidine phosphatase | 5-Amino-6- 5 -phosphoribitylamino uracil + H2O => 4- 1-D-Ribitylamino -5-aminouracil + Phosphate | cytosol | 3.1.3.-, 3.1.3.104 | - | -
2 5-diamino-6-ribosylamino-4 3H -pyrimidinone 5 -phosphate reductase nadph | 2 5-Diamino-6-hydroxy-4- 5 -phosphoribosylamino -pyrimidine + H+ + NADPH => 2 5-diamino-6-ribitylamino-4 3H -pyrimidinone 5 -phosphate + NADP+ | cytosol | - | - | -
2-phosphoglycerate kinase | D-Glycerate 2-phosphate + ATP => 2 3-Disphospho-D-glycerate + ADP + H+ | cytosol | 2.7.2.- | - | -
cyclic 2 3-diphosphoglycerate synthase | 2 3-Disphospho-D-glycerate + ATP + H+ => ADP + Cyclic 2 3-bisphospho-D-glycerate + Phosphate | cytosol | 4.6.1.- | - | -
cyclic 2 3-diphosphoglycerate hydrolase | Cyclic 2 3-bisphospho-D-glycerate + H2O => 2 3-Disphospho-D-glycerate + 2 H+ | cytosol | - | - | -
Diphosphoglycerate phosphatase | 2 3-Disphospho-D-glycerate + H2O => 3-Phospho-D-glycerate + Phosphate | cytosol | - | - | -
tyrosyl-tRNA synthetase | ATP + tRNA Tyr + L-Tyrosine => AMP + Diphosphate + L-Tyrosyl-tRNA Tyr | cytosol | 6.1.1.1 | - | -
nucleoside-triphosphatase ATP | ATP + H2O => ADP + H+ + Phosphate | cytosol | 3.6.1.15, 3.6.1.3, 3.6.1.5 | - | -
Sulfite exchange | Sulfite <=> | extracellular | - | - | -
nucleoside-triphosphatase GTP | GTP + H2O => GDP + H+ + Phosphate | cytosol | 3.6.1.15, 3.6.1.5, 3.6.5.1 | - | -
phenylacetate-CoA ligase hydroxyphenylacetate | 4-Hydroxyphenylacetate + ATP + CoA => AMP + 4-Hydroxyphenylacetyl-CoA + Diphosphate | cytosol | 6.2.1.- | - | -
phenylacetate-CoA ligase indoleacetate | ATP + CoA + Indole-3-acetate => AMP + S-2- indol-3-yl acetyl-CoA + Diphosphate | cytosol | - | - | -
homoserine kinase | ATP + L-Homoserine => ADP + H+ + O-Phospho-L-homoserine | cytosol | 2.7.1.39 | - | -
threonine synthase | H2O + O-Phospho-L-homoserine => Phosphate + L-Threonine | cytosol | 4.2.3.1 | - | -
threonine-phosphate synthase | ATP + L-Threonine => ADP + H+ + L-Threonine O-3-phosphate | cytosol | - | - | -
threonine-phosphate decarboxylase | H+ + L-Threonine O-3-phosphate => D-1-Aminopropan-2-ol O-phosphate + CO2 | cytosol | - | - | -
Threonyl-tRNA synthetase | ATP + L-Threonine + tRNA Thr => AMP + Diphosphate + L-Threonyl-tRNA Thr | cytosol | 6.1.1.3 | - | -
R -Pantothenate exchange | R -Pantothenate => | extracellular | - | - | -
cob I alamin degradation | Cob I alamin => Cobinamide + unknown degradation product of cbl1 for adocbl-HBI synthesis | cytosol | - | - | -
Dimethylamine exchange | dimethylamine => | extracellular | - | - | -
Molybdate exchange | Molybdate => | extracellular | - | - | -
L-Glutamate exchange | L-Glutamate => | extracellular | - | - | -
H+ exchange | H+ <=> | extracellular | - | - | -
phenylacetate-CoA ligase | ATP + CoA + Phenylacetic acid => AMP + Phenylacetyl-CoA + Diphosphate | cytosol | 6.2.1.30 | - | -
mannose-1-phosphate guanylyltransferase GDP reversible | GDP + H+ + D-Mannose 1-phosphate <=> GDP-D-mannose + Phosphate | cytosol | - | - | -
GDP-D-mannose dehydratase | GDP-D-mannose => GDP-4-dehydro-6-deoxy-D-mannose + H2O | cytosol | 4.2.1.47 | - | -
GDP-4-dehydro-6-deoxy-D-mannose epimerase | GDP-4-dehydro-6-deoxy-D-mannose => GDP-4-oxo-L-fucose | cytosol | 5 | - | -
GDP-4-oxo-L-fucose reductase | GDP-4-oxo-L-fucose + H+ + NADPH => GDP-L-fucose + NADP+ | cytosol | 1.1.1.271 | - | -
adenylate cyclase | ATP => cAMP + Diphosphate | cytosol | 4.6.1.1 | - | -
orotidine-5 -phosphate decarboxylase | H+ + Orotidine 5 -phosphate => CO2 + UMP | cytosol | 4.1.1.23 | - | -
UMP kinase | ATP + UMP <=> ADP + UDP | cytosol | 2.7.4.14, 2.7.4.22, 2.7.4.4 | - | -
uridylate kinase UMP | ATP + UMP => ADP + UDP | cytosol | - | - | -
Cob I alamin-HBI exchange | Cob I alamin-HBI => | extracellular | - | - | -
Cu2+ exchange | Cu2+ => | extracellular | - | - | -
Isoleucyl-tRNA synthetase | ATP + L-Isoleucine + tRNA Ile => AMP + L-Isoleucyl-tRNA Ile + Diphosphate | cytosol | 6.1.1.5 | - | -
2-phospho-L-lactate synthase | GTP + L-Lactate => 2-phospho-L-lactate + GDP + H+ | cytosol | - | - | -
LPPG synthetase | 2-phospho-L-lactate + GTP + H+ => lactyl- 2 -diphospho- 5 -guanosine + Diphosphate | cytosol | 2.7.7.68 | - | -
L-Proline exchange | L-Proline => | extracellular | - | - | -
S -2-Acetolactate exchange | S -2-Acetolactate => | extracellular | - | - | -
L-Lysine exchange | L-Lysine => | extracellular | - | - | -
Valyl-tRNA synthetase | ATP + tRNA Val + L-Valine => AMP + Diphosphate + L-Valyl-tRNA Val | cytosol | 6.1.1.9 | - | -
Thiosulfate exchange | Thiosulfate => | extracellular | - | - | -
Urea exchange | Urea => | extracellular | - | - | -
D-Glyceraldehyde exchange | D-Glyceraldehyde => | extracellular | - | - | -
Sulfate exchange | Sulfate => | extracellular | - | - | -
Sulfur exchange | Sulfur => | extracellular | - | - | -
dihydroxy-acid dehydratase 2 3-dihydroxy-3-methylbutanoate | R -2 3-Dihydroxy-3-methylbutanoate => 3-Methyl-2-oxobutanoate + H2O | cytosol | 4.2.1.9 | - | -
Phenylalanyl-tRNA synthetase | ATP + L-Phenylalanine + tRNA Phe => AMP + L-Phenylalanyl-tRNA Phe + Diphosphate | cytosol | 6.1.1.20 | - | -
Phosphoglycolate phosphatase | 2-Phosphoglycolate + H2O => Glycolate + Phosphate | cytosol | 3.1.3.18 | - | -
Glycolaldehyde exchange | Glycolaldehyde => | extracellular | - | - | -
methanol exchange | Methanol <=> | extracellular | - | - | -
CO2 exchange | CO2 <=> | extracellular | - | - | -
L-Cysteine exchange | L-Cysteine <=> | extracellular | - | - | -
nucleoside-diphosphate kinase ATP:IDP | ATP + IDP <=> ADP + ITP | cytosol | 2.7.4.6 | - | -
adentylate kinase ITP | AMP + ITP <=> ADP + IDP | cytosol | - | - | -